Organism: Homo sapiens
Source: CORUM
Cell line: platelet
Purification: coimmunoprecipitation
Reference: PMID 1544885

Subunits (4):
- FYN (FYN proto-oncogene, Src family tyrosine kinase): Tyrosine-protein kinase Fyn
- LYN (LYN proto-oncogene, Src family tyrosine kinase): Tyrosine-protein kinase Lyn
- RASA1 (RAS p21 protein activator 1): Ras GTPase-activating protein 1
- YES1 (YES proto-oncogene 1, Src family tyrosine kinase): Tyrosine-protein kinase Yes

Complex: FYN-LYN-RASA1-YES1 complex
The authors showed that Fyn, Lyn,and Yes are associated with GAP in thrombin-stimulated platelets. They could not distinguish whether this complex is preformed in resting platelets or whether the kinases associate with GAP following activation with thrombin.
Synonyms: p21(ras)GAP-Fyn-Lyn-Yes complex, thrombin stimulated
Functions: blood coagulation; signaling
